# arginine/serine-rich protein PNISR
KEGG ortholog K13170
Symbol: PNISR, SFRS18

[Genes in model organisms]
  Homo sapiens (human): PNISR
  Mus musculus (house mouse): Pnisr
  Drosophila melanogaster (fruit fly): CG31211
  Caenorhabditis elegans (nematode): rsy-1
  Rattus norvegicus (rat): Pnisr
